Organism: Aliivibrio fischeri (strain MJ11) (Vibrio fischeri)

Member: Phosphatidylglycerol--prolipoprotein diacylglyceryl transferase, gene lgt (VFMJ11_0458), UniProt B5FA52, EC 2.5.1.145
  L-cysteinyl-[prolipoprotein] + a 1,2-diacyl-sn-glycero-3-phospho-(1'-sn-glycerol) = an S-1,2-diacyl-sn-glyceryl-L-cysteinyl-[prolipoprotein] + sn-glycerol 1-phosphate + H(+) [RHEA:56712]
  Location: Cell inner membrane; Multi-pass membrane protein
  Evidence for the pathway: by sequence model

Pathway: lipoprotein biosynthesis (diacylglyceryl transfer) (protein modification) in Aliivibrio fischeri (strain MJ11) (Vibrio fischeri).
